BLNK: innate immunity interactions
Curated in InnateDB. Organism: Homo sapiens.

REL interacts with BLNK (physical association; BLNK dna). electrophoretic mobility supershift assay, embryonic kidney cell line, PMID 18245482; chromatin immunoprecipitation assays, B cell, non-Hodgkin's lymphoma cell line, PMID 18245482